Strategies to restore NO bioactivity
Nitric oxide signalling in kidney regulation and cardiometabolic health. Mattias Carlström. Nat Rev Nephrol. 2021;17(9):575-590. PMC8169406, F5

Endogenous nitric oxide (NO) bioactivity originates from the classical NO synthase (NOS) pathway and the alternative nitrate (NO3−)–nitrite (NO2−)–NO pathway. Signalling via NO and other bioactive nitrogen species involves soluble guanylate cyclase (sGC)-dependent formation of cyclic GMP (cGMP) as well as cGMP-independent effects. Kidney, cardiovascular and metabolic disorders are associated with reduced NO production and/or signalling, which might result from increased production of reactive oxygen species (ROS) from NADPH oxidase (NOX), mitochondria or uncoupled eNOS owing to substrate or co-factor deficiency. Several approaches might increase NO bioactivity. First, increasing or restoring endogenous NOS activity by supplementing with l-arginine, l-citrulline or tetrahydrobiopterin (BH4), inhibiting arginase or blocking the endogenous NOS inhibitor asymmetric dimethylarginine (ADMA). Statins, novel modulators of the renin–angiotensin–aldosterone system (RAAS) and compounds that increase hydrogen sulfide (H2S) formation or signalling might also restore NOS activity. Second, inhalation of NO or inorganic NO2−, treatment with organic nitrates that directly or indirectly increase NO generation independent of the NOS system or dietary supplementation with inorganic nitrate. Compared with inhalation of NO and organic nitrates, the dietary approach, using inorganic nitrate, has a more favourable pharmacokinetic and pharmacodynamic profile and is associated with lower risk of tolerance and adverse effects. Third, limiting NO metabolism, for example, by reducing the generation of ROS and thereby preventing scavenging of NO, for example, using novel antioxidants and NOX inhibitors. In addition, angiotensin-converting enzyme (ACE) inhibitors and angiotensin II type 1 receptor (AT1) antagonists, which block angiotensin II (Ang II) formation and signalling, respectively, might reduce mitochondrial and NOX-derived ROS generation. Another novel approach is to oppose classical Ang II signalling by targeting the ACE2−neutral endopeptidase (NEP)−Ang(1−7)−AT2−Mas receptor pathway using an ACE2 stimulator, AT2 receptor agonist or Mas receptor agonist. Activation of this pathway has been associated with increased eNOS function. Finally, NO signalling can be facilitated by modulating downstream signalling pathways using phosphodiesterase 5 (PDE5) inhibitors, which inhibit the breakdown of cGMP, sGC modulators (both stimulators and activators) or compounds that increase H2S signalling. R-ONO2, nitrate ester.

Text mining of the figure suggests these Homo sapiens genes: ACE2, ACE, GC
